Bacteriochlorophyll biosynthesis (light-independent) in Chloroflexus aurantiacus (strain ATCC 29366 / DSM 635 / J-10-fl)

Class: Porphyrin-containing compound metabolism

Member: Light-independent protochlorophyllide reductase subunit B, gene bchB (Caur_2556), UniProt Q9F6X5, EC 1.3.7.7
  chlorophyllide a + oxidized 2[4Fe-4S]-[ferredoxin] + 2 ADP + 2 phosphate = protochlorophyllide a + reduced 2[4Fe-4S]-[ferredoxin] + 2 ATP + 2 H2O [RHEA:28202]
  Cofactors: [4Fe-4S] cluster
  Function: Component of the dark-operative protochlorophyllide reductase (DPOR) that uses Mg-ATP and reduced ferredoxin to reduce ring D of protochlorophyllide (Pchlide) to form chlorophyllide a (Chlide). This reaction is light-independent. The NB-protein (BchN-BchB) is the catalytic component of the complex.
  Evidence for the pathway: by sequence model
Member: Bacteriochlorophyll a synthase, gene bchG (Caur_2088), UniProt P33326, EC 2.5.1.133
  bacteriochlorophyllide a + (2E,6E,10E)-geranylgeranyl diphosphate + H(+) => geranylgeranyl-bacteriochlorophyllide a + diphosphate [RHEA:49228]
  Location: Cell membrane; Multi-pass membrane protein
  Evidence for the pathway: by similarity
Member: Light-independent protochlorophyllide reductase iron-sulfur ATP-binding protein, gene bchL (Caur_2554), UniProt Q9F6X3, EC 1.3.7.7
  chlorophyllide a + oxidized 2[4Fe-4S]-[ferredoxin] + 2 ADP + 2 phosphate = protochlorophyllide a + reduced 2[4Fe-4S]-[ferredoxin] + 2 ATP + 2 H2O [RHEA:28202]
  Cofactors: [4Fe-4S] cluster
  Evidence for the pathway: by sequence model
Member: Light-independent protochlorophyllide reductase subunit N, gene bchN (Caur_2557), UniProt Q9F6X6, EC 1.3.7.7
  chlorophyllide a + oxidized 2[4Fe-4S]-[ferredoxin] + 2 ADP + 2 phosphate = protochlorophyllide a + reduced 2[4Fe-4S]-[ferredoxin] + 2 ATP + 2 H2O [RHEA:28202]
  Cofactors: [4Fe-4S] cluster
  Function: Component of the dark-operative protochlorophyllide reductase (DPOR) that uses Mg-ATP and reduced ferredoxin to reduce ring D of protochlorophyllide (Pchlide) to form chlorophyllide a (Chlide). This reaction is light-independent. The NB-protein (BchN-BchB) is the catalytic component of the complex.
  Evidence for the pathway: by sequence model
